Possible Homo sapiens genes, matched automatically to the figure's text: HT, REG3A, ASAP2, MRPS30, PAPOLA, PDAP1, TUSC2, ASAP1, TNFRSF10B, PDCD1, RPL17

Caption: The influence of metabolic alterations of leukemia cells and immune cells on the immune responses under the microenvironment. Reprogramming glucose-related metabolism impacts immunity via releasing lactate and hydrogen ions, which create an acidic microenvironment, as well as depriving of extracellular glucose, resulting in an immunosuppressive status of filtrating immune cells. Furthermore, leukemia cells also destitute the amino acids in the microenvironment, leading to the inactivation of T lymphocytes and phenotype shift of monocytes. Lastly, by recruiting adipocytes in the BMM via the lipid-related pathway, leukemia cells reveal a potential effect on immunological regulation. Immune cells, like tumor-associated macrophages, tumor-associated DCs, and MDSCs can also impact the T cells’ function via upregulating the expression of IDO and arginine-1, contributing to an immune-tolerant microenvironment. The figure was produced with the assistance of Servier Medical Art (https://smart.servier.com).
Paper: The Importance of Cellular Metabolic Pathways in Pathogenesis and Selective Treatments of Hematological Malignancies. Mojdeh Soltani, et al. Front Oncol. 2021;11:767026. PMC8636012, F2
Pathway figure: Importance of Cellular Metabolic Pathways in Pathogenesis and Selective Treatments of Hematological Malignancies
